Schematic illustration of the chronic CA-elicited signaling pathway leading to GRK2 up-regulation in chromaffin cells
GRK2 Up-Regulation Creates a Positive Feedback Loop for Catecholamine Production in Chromaffin Cells. Malika Jafferjee, et al. Mol Endocrinol. 2016 Mar;30(3):372-381. PMC5414648, F5

See text for details and molecular acronym definitions.

Candidate Homo sapiens genes, from OCR of the figure and alias matching: MAPK3, SRC, GRK2, MAPK1
